Caption: Biosynthesis, autoinduction, and virulence regulation by 4-alkyl-quinolones in P. aeruginosa. Biosynthesis of PQS starts with the conversion (by the PqsABCD proteins) of anthranilate (which originates from either the kynurenine pathway or the PhnAB anthranilate synthase) into HHQ, which is finally converted into PQS by the PqsH monooxygenase. Both HHQ and PQS bind the PqsR regulator, and the complex activates the transcription of the pqsABCDE and phnAB operons, increasing the levels of PQS (autoinduction) and pyocyanin production. Additionally, transcription of the PQS operon results in an increase in the levels of PqsE, an enzyme of uncharacterized function that increases the levels of pyocyanin, lectin, HCN, and rhamnolipids.
Paper: The Multiple Signaling Systems Regulating Virulence in Pseudomonas aeruginosa. Pol Nadal Jimenez, et al. Microbiol Mol Biol Rev. 2012 Mar;76(1):46-65. PMC3294424, Fig 3
Pathway figure: Biosynthesis, autoinduction, and virulence regulation by 4-alkyl-quinolones in P
